1,4-dihydroxy-2-naphthoate biosynthesis in Prochlorococcus marinus (strain MIT 9301)

Class: Quinol/quinone metabolism

Sub-pathway: 1,4-dihydroxy-2-naphthoate from chorismate
Step 2 of 7: 2-succinyl-5-enolpyruvyl-6-hydroxy-3-cyclohexene-1-carboxylate synthase, gene menD (P9301_06331), UniProt A3PBY1, EC 2.2.1.9
  isochorismate + 2-oxoglutarate + H(+) = 5-enolpyruvoyl-6-hydroxy-2-succinyl-cyclohex-3-ene-1-carboxylate + CO2 [RHEA:25593]
  Cofactors: Mg(2+), Mn(2+), thiamine diphosphate
  Function: Catalyzes the thiamine diphosphate-dependent decarboxylation of 2-oxoglutarate and the subsequent addition of the resulting succinic semialdehyde-thiamine pyrophosphate anion to isochorismate to yield 2-succinyl-5-enolpyruvyl-6-hydroxy-3-cyclohexene-1-carboxylate (SEPHCHC).
  Evidence for the pathway: by sequence model
Step 7 of 7: 1,4-dihydroxy-2-naphthoyl-CoA hydrolase, gene P9301_01931, UniProt A3PAP1, EC 3.1.2.28
  1,4-dihydroxy-2-naphthoyl-CoA + H2O = 1,4-dihydroxy-2-naphthoate + CoA + H(+) [RHEA:26309]
  Function: Catalyzes the hydrolysis of 1,4-dihydroxy-2-naphthoyl-CoA (DHNA-CoA) to 1,4-dihydroxy-2-naphthoate (DHNA), a reaction involved in phylloquinone (vitamin K1) biosynthesis.
  Evidence for the pathway: by sequence model
